Cardiolipins
Mus musculus, Comparative Toxicogenomics Database, MeSH D002308

Interactions in context:
- GPX4 affects the oxidation of Cardiolipins (PMID 18206984)

Effects on cell and tissue processes:
- [[Pyridostigmine Bromide co-treated with Permethrin] affects cellular lipid metabolic process] which results in decreased abundance of Cardiolipins, in Brain (PMID 27984134)
- actein inhibits the reaction [[Tetrachlorodibenzodioxin results in increased membrane lipid catabolic process] which results in increased oxidation of Cardiolipins], in Osteoblasts, Cell Line (PMID 28836330)
- [Tetrachlorodibenzodioxin results in increased membrane lipid catabolic process] which results in increased oxidation of Cardiolipins, in Osteoblasts, Cell Line (PMID 28836330)
- 23-epi-26-deoxyactein inhibits the reaction [[Antimycin A results in increased positive regulation of cardiolipin metabolic process] which results in increased oxidation of Cardiolipins], in Osteoblasts, Cell Line (PMID 22180388)
- acetovanillone inhibits the reaction [[Antimycin A results in increased positive regulation of cardiolipin metabolic process] which results in increased oxidation of Cardiolipins], in Osteoblasts, Cell Line (PMID 21538410)
- [Antimycin A results in increased positive regulation of cardiolipin metabolic process] which results in increased oxidation of Cardiolipins, in Osteoblasts, Cell Line (PMID 21538410, 22180388)
- [ferrostatin-1 analog affects response to paracetamol] which results in increased abundance of Cardiolipins, in Liver (PMID 34401974)
- [Membrane Transport Modulators affects response to paracetamol] which results in increased abundance of Cardiolipins, in Liver (PMID 34401974)
